Caption: The metabolic flux redirection in phenylpropanoid pathway accounts for the characteristic aroma and color formation of the purple fennel. The red arrow indicates reinforced metabolic flux, while the green arrow indicates reduced metabolic flux. The width of the arrow indicates the corresponding biomass. The enhanced and repressed metabolites were marked with red and green frame, respectively. Transcript profiling of phenylpropanoid pathway genes was presented as grids with different colors.
Paper: Integrated Transcriptomic and Metabolomic Analyses Reveal the Mechanisms Underlying Anthocyanin Coloration and Aroma Formation in Purple Fennel. Yanjie Zhang, et al. Front Nutr. 2022;9:875360. PMC9093692, F4
Pathway figure: Integrated Transcriptomic and Metabolomic Analyses Reveal the Mechanisms Underlying Anthocyanin Coloration and Aroma Formation in Purple Fennel
